UNC93A (Homo sapiens): relations recorded in Comparative Toxicogenomics Database
Pathway Commons computed the links between genes from records about chemicals. Many just mean that two genes share a chemical or a treatment in the cited papers.

UNC93A has its expression controlled by NOG [PMID 27188386].
UNC93A is affected by CGP 52608 [PMID 28238834]; Lactic Acid [PMID 30851411]; N-nitrosodiethylamine [PMID 21527772]; aflatoxin B1 [PMID 21641981, 27153756]; belinostat [PMID 27188386]; benzo[a]pyrene [PMID 27901495]; benzo[e]pyrene [PMID 30157460]; birabresib [PMID 35486664]; bisphenol A [PMID 30903817, 31601247]; dorsomorphin [PMID 27188386]; fulvestrant [PMID 31601247]; methapyrilene [PMID 30157460]; phenylmercury acetate [PMID 27188386]; urethane [PMID 28818685]; valproic acid [PMID 28001369].
UNC93A is in a complex with RORA.